Reaction: Glycerate 3-phosphate + Adenosine 5-O-(3-thiotriphosphate) <-> ADP + Glycerate 1-(gamma-S),3-bisphosphate (SABIO-RK)

Saccharomyces cerevisiae: phosphoglycerate kinase (EC 2.7.2.3), PGK1 (P00560). Source: Reactivity and metal-dependent stereospecificity of the phosphorothioate analogs of ADP and ATP and reactivity of Cr(III)ATP in the 3-phosphoglycerate kinase reaction. Structure of the metal nucleotide substrates (PMID 7045111).
  - Glycerate 3-phosphate + Adenosine 5-O-(3-thiotriphosphate) => Glycerate 1-(gamma-S),3-bisphosphate + ADP; cofactor Mg2+; pH 7.6; concentration(Glycerate 3-phosphate) 0.01 M, concentration(Adenosine 5-O-(3-thiotriphosphate)) 5e-05 to 0.001 M, Vmax 8.167e-05 mol s^-1 g^-1, Km(Adenosine 5-O-(3-thiotriphosphate)) 0.0002 M